Left side:
- 8-hydroxy-(5Z,9E,11Z,14Z)-eicosatetraenoate [8-HETE(1−)]: CHEBI:90716; formula C20H31O3, charge -1; SMILES CCCCC/C=C\C/C=C\C=C\C(O)C/C=C\CCCC(=O)[O-]
- reduced [NADPH--hemoprotein reductase]: GENERIC:11964; reactive part FMNH2 (CHEBI:57618)
- O2 [dioxygen]: CHEBI:15379; formula O2, charge 0; SMILES O=O
Right side:
- 8,20-dihydroxy-(5Z,9E,11Z,14Z)-eicosatetraenoate [8,20-DiHETE(1−)]: CHEBI:90717; formula C20H31O4, charge -1; SMILES O=C([O-])CCC/C=C\CC(O)/C=C/C=C\C/C=C\CCCCCO
- oxidized [NADPH--hemoprotein reductase]: GENERIC:11965; reactive part FMN (CHEBI:58210)
- H2O [water]: CHEBI:15377; formula H2O, charge 0; SMILES O
- H(+) [hydron]: CHEBI:15378; formula H, charge 1; SMILES [H+]
Reaction SMILES (left to right): CCCCC/C=C\C/C=C\C=C\C(O)C/C=C\CCCC(=O)[O-].CC1=C(C)C=C2C(=C1)NC1=C(NC(=O)NC1=O)N2C[C@H](O)[C@H](O)[C@H](O)COP(=O)([O-])[O-].O=O>>O=C([O-])CCC/C=C\CC(O)/C=C/C=C\C/C=C\CCCCCO.CC1=C(C)C=C2C(=C1)/N=C1/C(=O)[N-]C(=O)N=C1N2C[C@H](O)[C@H](O)[C@H](O)COP(=O)([O-])[O-].[H]O[H].[H+]
Status: approved, chemically balanced.

Enzymes curated in Swiss-Prot (4 proteins, 2 organisms):
- Homo sapiens (Human): CYP4F2, Cytochrome P450 4F2 (P78329; physiological direction left-to-right; experimental; PMID:10833273); CYP4F3, Cytochrome P450 4F3 (Q08477; physiological direction left-to-right; experimental; PMID:15364545, PMID:9675028); CYP4F11, Cytochrome P450 4F11 (Q9HBI6; physiological direction left-to-right; experimental; PMID:15364545)
- Rattus norvegicus (Rat): Cyp4f1, Cytochrome P450 4F1 (P33274; physiological direction left-to-right; experimental; PMID:10486137)

Literature: PMID:9675028, PMID:15364545, PMID:10486137, PMID:10833273

These participants make up RHEA:48660: 8-hydroxy-(5Z,9E,11Z,14Z)-eicosatetraenoate + reduced [NADPH--hemoprotein reductase] + O2 = 8,20-dihydroxy-(5Z,9E,11Z,14Z)-eicosatetraenoate + oxidized [NADPH--hemoprotein reductase] + H2O + H(+)
